Pathway: protein lipoylation via endogenous pathway
Organism: Schizosaccharomyces japonicus (strain yFS275 / FY16936) (Fission yeast)

Class: Protein modification

Sub-pathway: protein N(6)-(lipoyl)lysine from octanoyl-[acyl-carrier-protein]
Step 2 of 2: Lipoyl synthase, mitochondrial, gene SJAG_03553, UniProt B6K4J2, EC 2.8.1.8
  [[Fe-S] cluster scaffold protein carrying a second [4Fe-4S](2+) cluster] + N(6)-octanoyl-L-lysyl-[protein] + 2 oxidized [2Fe-2S]-[ferredoxin] + 2 S-adenosyl-L-methionine + 4 H(+) = [[Fe-S] cluster scaffold protein] + N(6)-[(R)-dihydrolipoyl]-L-lysyl-[protein] + 4 Fe(3+) + 2 hydrogen sulfide + 2 5'-deoxyadenosine + 2 L-methionine + 2 reduced [2Fe-2S]-[ferredoxin] [RHEA:16585]
  Cofactors: [4Fe-4S] cluster
  Location: Mitochondrion
  Function: Catalyzes the radical-mediated insertion of two sulfur atoms into the C-6 and C-8 positions of the octanoyl moiety bound to the lipoyl domains of lipoate-dependent enzymes, thereby converting the octanoylated domains into lipoylated derivatives.
  Evidence for the pathway: by sequence model
